Reaction: tRNA(Leu) (MNXM1091234) + L-leucine (MNXM1106761) + ATP (MNXM3) = diphosphate (MNXM11) + AMP (MNXM728294) + L-Leucyl-tRNA(Leu) (MNXM739505)
Not balanced or not checked.
Compounds:
- tRNA(Leu) (MNXM1091234; rheaG:9613)
- L-leucine (MNXM1106761; chebi:57427), C6H13NO2, charge 0, SMILES CC(C)C[C@H]([NH3+])C(=O)[O-]
- ATP (MNXM3; chebi:30616), C10H12N5O13P3, charge -4, SMILES NC1=NC=NC2=C1N=CN2[C@@H]1O[C@H](COP(=O)([O-])OP(=O)([O-])OP(=O)([O-])[O-])[C@@H](O)[C@H]1O
- diphosphate (MNXM11; chebi:33019), HO7P2, charge -3, SMILES [H]OP(=O)([O-])OP(=O)([O-])[O-]
- AMP (MNXM728294; chebi:456215), C10H12N5O7P, charge -2, SMILES NC1=NC=NC2=C1N=CN2[C@@H]1O[C@H](COP(=O)([O-])[O-])[C@@H](O)[C@H]1O
- L-Leucyl-tRNA(Leu) (MNXM739505; biggM:leutrna), C16H24N6O4*, charge 1, SMILES [*]CC1OC(N2C=NC3=C2N=CN=C3N)C(OC(=O)C([NH3+])CC(C)C)C1O

The same reaction in each source database:
- Rhea: tRNA(Leu) + L-leucine + ATP = L-leucyl-tRNA(Leu) + AMP + diphosphate

Names: leucine--tRNA ligase
EC numbers: 6.1.1.4 (leucine--tRNA ligase)
Source identifiers: Rhea 11688
MetaNetX MNXR165482
